Relations of Homo sapiens D-alanine in Recon X, through Pathway Commons
The pairs below are inferred automatically from reactions and complexes. Any citations are for those, not for the pair itself.

D-alanine is produced from L-alanine.
D-alanine is used to produce L-alanine; ammonium [PMID 9153402]; hydrogen peroxide [PMID 9153402]; pyruvate [PMID 9153402].